Regulon: Trp_leader regulon
Species: Shewanella sp MR-7
Database: RegPrecise 3
Biological process: Tryptophan biosynthesis
Regulator family: RF00513
Regulog: Trp_leader - Shewanellaceae
Regulator type: RNA regulatory element
Size: 6 genes in 1 operons
Method: comparative genomics reconstruction; positions are relative to the first gene's start codon

Regulated operons:
Operon trpE-trpG-trpD-trpC-trpB-trpA
  Element: CATCATTTGGTGGTG... at -160 (score 44.8)
  trpE (Shewmr7_1528): Anthranilate synthase, aminase component (EC 4.1.3.27) # TrpAa
  trpG (Shewmr7_1527): Anthranilate synthase, amidotransferase component (EC 4.1.3.27) # TrpAb
  trpD (Shewmr7_1526): Anthranilate phosphoribosyltransferase (EC 2.4.2.18)
  trpC (Shewmr7_1525): Indole-3-glycerol phosphate synthase (EC 4.1.1.48) / Phosphoribosylanthranilate isomerase (EC 5.3.1.24)
  trpB (Shewmr7_1524): Tryptophan synthase beta chain (EC 4.2.1.20)
  trpA (Shewmr7_1523): Tryptophan synthase alpha chain (EC 4.2.1.20)
